8 reactions in ModelSEED biochemistry, ordered through shared intermediates.

1. rxn24643 | RXN-8134.c | H2O + Glucosinolates <=> H+ + alpha-D-Glucose + THIOHYDROXIMATE-O-SULFATES | EC 3.2.1.147
2. rxn24644 | RXN-8135.c | THIOHYDROXIMATE-O-SULFATES <=> ISOTHIOCYANATES
3. rxn24645 | RXN-8136.c | No-Alkenyl-Thiohydroximate-O-Sulfates <=> Sulfate + Nitriles
4. rxn41797 | unnamed reaction | H2O + Glucosinolates <=> D-Glucose + H+ + THIOHYDROXIMATE-O-SULFATES | EC 3.2.1.147
5. rxn41191 | unnamed reaction | THIOHYDROXIMATE-O-SULFATES <=> Sulfate + S + Nitriles
6. rxn42550 | unnamed reaction | H2O + alkenyl-glucosinolate <=> D-Glucose + H+ + Alkenyl-Thiohydroximate-O-Sulfates
7. rxn24646 | RXN-8137.c | Alkenyl-Thiohydroximate-O-Sulfates <=> Sulfate + EPITHIONITRILES
8. rxn43407 | unnamed reaction | H+ + THIOHYDROXIMATE-O-SULFATES <=> Sulfate + ISOTHIOCYANATES

Name of this MetaCyc pathway: glucosinolate activation
Classes: Glucosinolate Activation; Nitrogen Containing Glucoside Degradation; Activation; Nitrogen Containing Secondary Compound Degradation; Activation/Inactivation/Interconversion; Metabolic Clusters; Secondary Metabolite Degradation; Degradation/Utilization/Assimilation